# FLT4
Type: protein
Organism: Homo sapiens
Identifier: P35916
Protein name: Vascular endothelial growth factor receptor 3

Targets:
- FLT4 up-regulates the activity of FLT4 by phosphorylation at Tyr1333, Tyr1231, Tyr1337, Tyr1230, Tyr1363, Tyr1265. PMID 12881528
- FLT4 up-regulates the activity of GLO1 by phosphorylation at Tyr136. PMID 34838714
- FLT4 down-regulates RPS6KA3 by phosphorylation at Tyr707. PMID 12601080
- FLT4 acts, with unknown effect, on SHC1 by phosphorylation at Tyr350, Tyr349, Tyr427. PMID 9927207